EC 1.1.1.179, D-xylose 1-dehydrogenase (NADP+) (SABIO-RK enzyme)
Other names: D-xylose:NADP+ 1-oxidoreductase; D-xylose (nicotinamide adenine dinucleotide phosphate) dehydrogenase; D-xylose-NADP dehydrogenase; D-xylose:NADP+ oxidoreductase; D-xylose 1-dehydrogenase (NADP)
Class: Oxidoreductases > Acting on the CH-OH group of donors > With NAD(+) or NADP(+) as acceptor

Reactions measured:
- NADP+ + D-Galactose <-> H+ + NADPH + D-Galactono-1,5-lactone
- NADP+ + D-Xylose <-> H+ + NADPH + D-Xylonolactone
- NADP+ + D-Arabinose <-> H+ + NADPH + D-Arabinono-1,4-lactone
- NADP+ + Ethyl (R)-3-hydroxyhexanoate <-> H+ + NADPH + Ethyl 3-oxohexanoate
- NADP+ + D-Glucose <-> H+ + NADPH + D-Glucono-1,5-lactone
- NADP+ + D-Ribose <-> H+ + NADPH + D-Ribono-1,4-lactone
- NADP+ + L-Arabinose <-> H+ + NADPH + L-Arabino-1,5-lactone
- NADP+ + 2-Deoxy-D-glucose <-> H+ + NADPH + 2-Deoxy-D-glucono-1,5-lactone
- NADP+ + D-Xylose <-> Unknown + H+ + NADPH
- NADP+ + D-Galactose <-> H+ + NADPH + D-Galactono-1,4-lactone
- NADP+ + D-Glucose <-> H+ + NADPH + D-Glucono-1,4-lactone
- NADP+ + L-Arabinose <-> H+ + NADPH + L-Arabinono-1,4-lactone
- NAD+ + D-Xylose <-> NADH + H+ + D-Xylonolactone